# GDC-0214
Type: synthetic organic

Targets:
- Janus kinase 1 [JAK1] (inhibitor, inhibition; pKi 9.6; human; PMID 30463918)
- Janus kinase 2 [JAK2] (inhibitor, inhibition; pKi 9.2; human; PMID 30463918)
- Janus kinase 3 [JAK3] (inhibitor, inhibition; pKi 7.7; human; PMID 30463918)
- tyrosine kinase 2 [TYK2] (inhibitor, inhibition; pKi 8.5; human; PMID 30463918)